Recycling of eIF2:GDP

Organism: Homo sapiens
Source: Reactome R-HSA-72731

The active eIF2:GTP complex may be formed by direct binding of GTP to free eIF2 or by GDP-GTP exchange on the eIF2:GDP:eIF2B complex. The eIF2:GDP complex binds eIF2B forming an eIF2:GDP:eIF2B intermediate complex. eIF2B is a guanine nucleotide releasing factor required to cause GDP release so that a new GTP molecule can bind and activate eIF2. Phosphorylated eIF2:GDP sequesters all eIF2B as an inactive complex, and thus, reuse of eIF2 is inhibited as a consequence of the tight bond it forms with eIF2B, which prevents nucleotide exchange. Therefore, in the absence of free eIF2B, excess eIF2 remains in its inactive GDP-bound form and protein synthesis slows dramatically.
References, PMID: 7063012

Parent pathway: Cap-dependent Translation Initiation

Steps in order:

Reaction 1: Formation of eIF2:GDP:eIF2B intermediate
Inputs: eIF2:GDP + eIF2B subunits complex
Outputs: eIF2:GDP: eIF2B
Location: cytosol
Inactive eIF2:GDP binds eIF2B to form an eIF2:GDP:eIF2B intermediate.
Where:
  eIF2:GDP = complex of GDP, MP
  MP = complex of EIF2S3, EIF2S2, EIF2S1
  eIF2B subunits complex = complex of EIF2B1, EIF2B2, EIF2B3, EIF2B5, EIF2B4
  eIF2:GDP: eIF2B = complex of GDP, eIF2B subunits complex, MP
References, PMID: 3356695, 2491852
Follows, from another pathway: eIF2:GTP is hydrolyzed, eIFs are released (in GTP hydrolysis and joining of the 60S ribosomal subunit)
Next: step 2

Reaction 2: eIF2 activation
Inputs: GTP + eIF2:GDP: eIF2B
Outputs: eIF2:GTP + GDP + eIF2B subunits complex
Location: cytosol
Enzyme or catalyst: eIF2B subunits complex, translation initiation factor activity
eIF2B is a guanine nucleotide releasing factor that is required to cause GDP release so that a new GTP molecule can bind and activate eIF2, so that it can be reused.
Where:
  eIF2:GTP = complex of GTP, MP
References, PMID: 3356695, 2491852
Leads on, in another pathway, to: Met-tRNAi binds to eIF2:GTP to form the ternary complex (in Formation of the ternary complex, and subsequently, the 43S complex)

Participating genes (8): EIF2B1, EIF2B2, EIF2B3, EIF2B4, EIF2B5, EIF2S1, EIF2S2, EIF2S3